1,2-Diacyl-sn-glycerol (1-hexadecanoyl,2-(9Z)-octadecenoyl, 16:0/18:1(9Z)) (cpd30062) in ModelSEED biochemistry

Formed in:
- H2O + 1-Hexadecanoyl-2-(9Z-octadecenoyl)-sn-glycero-3-phosphate <=> Phosphate + 1,2-Diacyl-sn-glycerol (1-hexadecanoyl,2-(9Z)-octadecenoyl, 16:0/18:1(9Z)) (rxn34996)
- H2O + Triacylglycerol (16:0/18:1(9Z)/16:0) <=> H+ + Palmitate + 1,2-Diacyl-sn-glycerol (1-hexadecanoyl,2-(9Z)-octadecenoyl, 16:0/18:1(9Z)) (rxn35099)
- H2O + Triacylglycerol (16:0/18:1(9Z)/18:0) <=> H+ + ocdca + 1,2-Diacyl-sn-glycerol (1-hexadecanoyl,2-(9Z)-octadecenoyl, 16:0/18:1(9Z)) (rxn35100)
- H2O + Triacylglycerol (16:0/18:1(9Z)/18:1(11Z)) <=> H+ + octadecenoate + 1,2-Diacyl-sn-glycerol (1-hexadecanoyl,2-(9Z)-octadecenoyl, 16:0/18:1(9Z)) (rxn35101)
- H2O + Triacylglycerol (16:0/18:1(9Z)/18:1(9Z)) <=> H+ + 1,2-Diacyl-sn-glycerol (1-hexadecanoyl,2-(9Z)-octadecenoyl, 16:0/18:1(9Z)) + octadecenoate (18:1(9Z)) (rxn35102)
- H2O + Triacylglycerol (16:0/18:1(9Z)/18:3(5Z,9Z,12Z)) <=> H+ + 1,2-Diacyl-sn-glycerol (1-hexadecanoyl,2-(9Z)-octadecenoyl, 16:0/18:1(9Z)) + pinolenic acid (18:3(5Z,9Z,12Z)) (rxn35103)
- H2O + Triacylglycerol (16:0/18:1(9Z)/18:4(5Z,9Z,12Z,15Z)) <=> 1,2-Diacyl-sn-glycerol (1-hexadecanoyl,2-(9Z)-octadecenoyl, 16:0/18:1(9Z)) + coniferonic acid (18:4(5Z,9Z,12Z,15Z)) (rxn35104)
Consumed in:
- Palmitoyl-CoA + 1,2-Diacyl-sn-glycerol (1-hexadecanoyl,2-(9Z)-octadecenoyl, 16:0/18:1(9Z)) <=> CoA + Triacylglycerol (16:0/18:1(9Z)/16:0) (rxn34805)
- octadecanoyl-CoA + 1,2-Diacyl-sn-glycerol (1-hexadecanoyl,2-(9Z)-octadecenoyl, 16:0/18:1(9Z)) <=> CoA + Triacylglycerol (16:0/18:1(9Z)/18:0) (rxn34806)
- 1,2-Diacyl-sn-glycerol (1-hexadecanoyl,2-(9Z)-octadecenoyl, 16:0/18:1(9Z)) + (11Z)-octadecenoyl-coa <=> CoA + Triacylglycerol (16:0/18:1(9Z)/18:1(11Z)) (rxn34807)
- Oleoyl-CoA + 1,2-Diacyl-sn-glycerol (1-hexadecanoyl,2-(9Z)-octadecenoyl, 16:0/18:1(9Z)) <=> CoA + Triacylglycerol (16:0/18:1(9Z)/18:1(9Z)) (rxn34808)
- 1,2-Diacyl-sn-glycerol (1-hexadecanoyl,2-(9Z)-octadecenoyl, 16:0/18:1(9Z)) + pinolenyl-coa <=> CoA + Triacylglycerol (16:0/18:1(9Z)/18:3(5Z,9Z,12Z)) (rxn34809)
- 1,2-Diacyl-sn-glycerol (1-hexadecanoyl,2-(9Z)-octadecenoyl, 16:0/18:1(9Z)) + coniferonyl-coa <=> CoA + Triacylglycerol (16:0/18:1(9Z)/18:4(5Z,9Z,12Z,15Z)) (rxn34810)
- S-Adenosyl-L-methionine + 1,2-Diacyl-sn-glycerol (1-hexadecanoyl,2-(9Z)-octadecenoyl, 16:0/18:1(9Z)) <=> H+ + 5-Methylthioadenosine + diacylglycerolhomoserine (16:0/18:1(9Z)) (rxn34842)
- H2O + 1,2-Diacyl-sn-glycerol (1-hexadecanoyl,2-(9Z)-octadecenoyl, 16:0/18:1(9Z)) <=> H+ + 1-monoacylglycerol (16:0) + octadecenoate (18:1(9Z)) (rxn34870)
- ATP + 1,2-Diacyl-sn-glycerol (1-hexadecanoyl,2-(9Z)-octadecenoyl, 16:0/18:1(9Z)) <=> ADP + H+ + 1-Hexadecanoyl-2-(9Z-octadecenoyl)-sn-glycero-3-phosphate (rxn34877)
- 1,2-Diacyl-sn-glycerol (1-hexadecanoyl,2-(9Z)-octadecenoyl, 16:0/18:1(9Z)) + 1-(11Z)-octadecenoyl,2-hexadecanoyl-sn-glycerol 3-phosphate <=> 1-octadec-11-enoyl-sn-glycerol 3-phosphate + Triacylglycerol (16:0/18:1(9Z)/16:0) (rxn35030)
- 1,2-Diacyl-sn-glycerol (1-hexadecanoyl,2-(9Z)-octadecenoyl, 16:0/18:1(9Z)) + 1-(9Z)-octadecenoyl,2-hexadecanoyl-sn-glycerol 3-phosphate <=> 1-octadec-9-enoyl-sn-glycerol 3-phosphate + Triacylglycerol (16:0/18:1(9Z)/16:0) (rxn35031)
- 1,2-Diacyl-sn-glycerol (1-hexadecanoyl,2-(9Z)-octadecenoyl, 16:0/18:1(9Z)) + 1-hexadecanoyl,2-(11Z)-octadecenoyl-sn-glycerol 3-phosphate <=> 1-hexadecanoyl-sn-glycerol 3-phosphate + Triacylglycerol (16:0/18:1(9Z)/18:1(11Z)) (rxn35032)
- 1,2-Diacyl-sn-glycerol (1-hexadecanoyl,2-(9Z)-octadecenoyl, 16:0/18:1(9Z)) + 1-(11Z)-octadecenoyl,2-(11Z)-octadecenoyl-sn-glycerol 3-phosphate <=> 1-octadec-11-enoyl-sn-glycerol 3-phosphate + Triacylglycerol (16:0/18:1(9Z)/18:1(11Z)) (rxn35033)
- 1,2-Diacyl-sn-glycerol (1-hexadecanoyl,2-(9Z)-octadecenoyl, 16:0/18:1(9Z)) + 1-(9Z)-octadecenoyl,2-(11Z)-octadecenoyl-sn-glycerol 3-phosphate <=> 1-octadec-9-enoyl-sn-glycerol 3-phosphate + Triacylglycerol (16:0/18:1(9Z)/18:1(11Z)) (rxn35034)
- 1-Hexadecanoyl-2-(9Z-octadecenoyl)-sn-glycero-3-phosphate + 1,2-Diacyl-sn-glycerol (1-hexadecanoyl,2-(9Z)-octadecenoyl, 16:0/18:1(9Z)) <=> 1-hexadecanoyl-sn-glycerol 3-phosphate + Triacylglycerol (16:0/18:1(9Z)/18:1(9Z)) (rxn35035)
- 1,2-Diacyl-sn-glycerol (1-hexadecanoyl,2-(9Z)-octadecenoyl, 16:0/18:1(9Z)) + 1-octadecanoyl,2-(9Z)-octadecenoyl-sn-glycerol 3-phosphate <=> 1-octadecanoyl-sn-glycerol 3-phosphate + Triacylglycerol (16:0/18:1(9Z)/18:1(9Z)) (rxn35036)
- 1,2-Diacyl-sn-glycerol (1-hexadecanoyl,2-(9Z)-octadecenoyl, 16:0/18:1(9Z)) + 1-(11Z)-octadecenoyl,2-(9Z)-octadecenoyl-sn-glycerol 3-phosphate <=> 1-octadec-11-enoyl-sn-glycerol 3-phosphate + Triacylglycerol (16:0/18:1(9Z)/18:1(9Z)) (rxn35037)
- 1,2-Diacyl-sn-glycerol (1-hexadecanoyl,2-(9Z)-octadecenoyl, 16:0/18:1(9Z)) + 1,2-di-(9Z)-octadecenoyl-sn-glycerol 3-phosphate <=> 1-octadec-9-enoyl-sn-glycerol 3-phosphate + Triacylglycerol (16:0/18:1(9Z)/18:1(9Z)) (rxn35038)